Ligand: procaterol
Type: synthetic organic, approved drug

Targets:
- β2-adrenoceptor [ADRB2] (agonist; pKi 7.1-7.2; human; PMID 10531390, 20590599)
- β2-adrenoceptor [ADRB2] (agonist, selective; pEC50 8.4; human; PMID 20590599)
- β3-adrenoceptor [ADRB3] (agonist; pKi 4.0; human; PMID 20590599)
- β3-adrenoceptor [ADRB3] (agonist; pEC50 5.2; human; PMID 20590599)